Peptidoglycan biosynthesis in Xylella fastidiosa (strain Temecula1 / ATCC 700964)

Class: Cell wall biogenesis

Member: D-alanine--D-alanine ligase, gene ddl (PD_1864), UniProt Q87AG1, EC 6.3.2.4
  2 D-alanine + ATP = D-alanyl-D-alanine + ADP + phosphate + H(+) [RHEA:11224]
  Cofactors: Mg(2+), Mn(2+)
  Location: Cytoplasm
  Function: Cell wall formation.
  Evidence for the pathway: by sequence model
Member: Phospho-N-acetylmuramoyl-pentapeptide-transferase, gene mraY (PD_1868), UniProt Q87AF7, EC 2.7.8.13
  UDP-N-acetyl-alpha-D-muramoyl-L-alanyl-gamma-D-glutamyl-meso-2,6-diaminopimeloyl-D-alanyl-D-alanine + di-trans,octa-cis-undecaprenyl phosphate = di-trans,octa-cis-undecaprenyl diphospho-N-acetyl-alpha-D-muramoyl-L-alanyl-D-glutamyl-meso-2,6-diaminopimeloyl-D-alanyl-D-alanine + UMP [RHEA:28386]
  Cofactors: Mg(2+)
  Location: Cell inner membrane; Multi-pass membrane protein
  Evidence for the pathway: by sequence model
Member: Penicillin-binding protein 1A, gene mrcA (PD_1696), UniProt Q87AW7, EC 2.4.99.28, 3.4.16.4
  [GlcNAc-(1->4)-Mur2Ac(oyl-L-Ala-gamma-D-Glu-L-Lys-D-Ala-D-Ala)](n)-di-trans,octa-cis-undecaprenyl diphosphate + beta-D-GlcNAc-(1->4)-Mur2Ac(oyl-L-Ala-gamma-D-Glu-L-Lys-D-Ala-D-Ala)-di-trans,octa-cis-undecaprenyl diphosphate = [GlcNAc-(1->4)-Mur2Ac(oyl-L-Ala-gamma-D-Glu-L-Lys-D-Ala-D-Ala)](n+1)-di-trans,octa-cis-undecaprenyl diphosphate + di-trans,octa-cis-undecaprenyl diphosphate + H(+) [RHEA:23708]
  Preferential cleavage: (Ac)2-L-Lys-D-Ala-|-D-Ala. Also transpeptidation of peptidyl-alanyl moieties that are N-acyl substituents of D-alanine.
  Location: Cell inner membrane; Single-pass type II membrane protein
Member: Biosynthetic peptidoglycan transglycosylase, gene mtgA (PD_1082), UniProt Q87CI7, EC 2.4.99.28
  [GlcNAc-(1->4)-Mur2Ac(oyl-L-Ala-gamma-D-Glu-L-Lys-D-Ala-D-Ala)](n)-di-trans,octa-cis-undecaprenyl diphosphate + beta-D-GlcNAc-(1->4)-Mur2Ac(oyl-L-Ala-gamma-D-Glu-L-Lys-D-Ala-D-Ala)-di-trans,octa-cis-undecaprenyl diphosphate = [GlcNAc-(1->4)-Mur2Ac(oyl-L-Ala-gamma-D-Glu-L-Lys-D-Ala-D-Ala)](n+1)-di-trans,octa-cis-undecaprenyl diphosphate + di-trans,octa-cis-undecaprenyl diphosphate + H(+) [RHEA:23708]
  Location: Cell inner membrane; Single-pass membrane protein
  Function: Peptidoglycan polymerase that catalyzes glycan chain elongation from lipid-linked precursors.
  Evidence for the pathway: by sequence model
Member: UDP-N-acetylglucosamine 1-carboxyvinyltransferase, gene murA (PD_0644), UniProt Q87DN8, EC 2.5.1.7
  phosphoenolpyruvate + UDP-N-acetyl-alpha-D-glucosamine = UDP-N-acetyl-3-O-(1-carboxyvinyl)-alpha-D-glucosamine + phosphate [RHEA:18681]
  Location: Cytoplasm
  Function: Cell wall formation. Adds enolpyruvyl to UDP-N-acetylglucosamine.
  Evidence for the pathway: by sequence model
Member: UDP-N-acetylenolpyruvoylglucosamine reductase, gene murB (PD_1953), UniProt Q87A76, EC 1.3.1.98
  UDP-N-acetyl-alpha-D-muramate + NADP(+) = UDP-N-acetyl-3-O-(1-carboxyvinyl)-alpha-D-glucosamine + NADPH + H(+) [RHEA:12248]
  Cofactors: FAD
  Location: Cytoplasm
  Function: Cell wall formation.
  Evidence for the pathway: by sequence model
Member: UDP-N-acetylmuramate--L-alanine ligase, gene murC (PD_1865), UniProt Q87AG0, EC 6.3.2.8
  UDP-N-acetyl-alpha-D-muramate + L-alanine + ATP = UDP-N-acetyl-alpha-D-muramoyl-L-alanine + ADP + phosphate + H(+) [RHEA:23372]
  Location: Cytoplasm
  Function: Cell wall formation.
  Evidence for the pathway: by sequence model
Member: UDP-N-acetylmuramoyl-L-alanine--L-glutamate ligase, gene murD2 (PD_0410), UniProt Q87EA7, EC 6.3.2.53
  UDP-N-acetyl-alpha-D-muramoyl-L-alanine + L-glutamate + ATP = UDP-N-acetyl-alpha-D-muramoyl-L-alanyl-L-glutamate + ADP + phosphate + H(+) [RHEA:58816]
  Location: Cytoplasm
  Function: Cell wall formation. Catalyzes the addition of L-glutamate to the nucleotide precursor UDP-N-acetylmuramoyl-L-alanine.
  Evidence for the pathway: by sequence model
Member: UDP-N-acetylmuramoyl-L-alanyl-D-glutamate--2,6-diaminopimelate ligase, gene murE (PD_1870), UniProt Q87AF5, EC 6.3.2.13
  UDP-N-acetyl-alpha-D-muramoyl-L-alanyl-D-glutamate + meso-2,6-diaminopimelate + ATP = UDP-N-acetyl-alpha-D-muramoyl-L-alanyl-gamma-D-glutamyl-meso-2,6-diaminopimelate + ADP + phosphate + H(+) [RHEA:23676]
  Cofactors: Mg(2+)
  Location: Cytoplasm
  Function: Catalyzes the addition of meso-diaminopimelic acid to the nucleotide precursor UDP-N-acetylmuramoyl-L-alanyl-D-glutamate (UMAG) in the biosynthesis of bacterial cell-wall peptidoglycan.
  Evidence for the pathway: by sequence model
Member: UDP-N-acetylglucosamine--N-acetylmuramyl-(pentapeptide) pyrophosphoryl-undecaprenol N-acetylglucosamine transferase, gene murG (PD_1866), UniProt Q87AF9, EC 2.4.1.227
  di-trans,octa-cis-undecaprenyl diphospho-N-acetyl-alpha-D-muramoyl-L-alanyl-D-glutamyl-meso-2,6-diaminopimeloyl-D-alanyl-D-alanine + UDP-N-acetyl-alpha-D-glucosamine = di-trans,octa-cis-undecaprenyl diphospho-[N-acetyl-alpha-D-glucosaminyl-(1->4)]-N-acetyl-alpha-D-muramoyl-L-alanyl-D-glutamyl-meso-2,6-diaminopimeloyl-D-alanyl-D-alanine + UDP + H(+) [RHEA:31227]
  Location: Cell inner membrane; Peripheral membrane protein; Cytoplasmic side
  Evidence for the pathway: by sequence model
Member: Peptidoglycan editing factor PgeF, gene pgeF (PD_1754), UniProt Q87AR8, EC 3.5.-.-
  Cofactors: Cu(2+), Zn(2+)
  Location: Cytoplasm
  Function: Proofreading amidase that contributes to the maintenance of cell wall composition and integrity (By similarity). It prevents the mis-incorporation of both L-serine and glycine containing precursors into the peptidoglycan (PG) sacculi (By similarity). Acts by hydrolyzing UDP-N-acetylmuramoyl-L-serine (UDP-MurNAc-L-Ser) to release L-serine and UDP-N-acetylmuramoyl-glycine (UDP-MurNAc-Gly) to release glycine, thereby preventing the mis-incorporation of these amino acids into the PG and ensuring that only the correct PG precursor, UDP-MurNAc-L-Ala, is incorporated (By similarity).
  Evidence for the pathway: by similarity
